Organism: Homo sapiens

Ligands in cell-cell communication lists:
1. MICA (MHC class I polypeptide-related sequence A): listed by CellChatDB v2, CellPhoneDB v5, ICELLNET v2; MHC-I signalling; cell-cell contact; ligand-receptor; HLA recognition; PMID 10894171, 24223577, 10426993, 10426994
2. MICB (MHC class I polypeptide-related sequence B): listed by CellChatDB v2, CellPhoneDB v5, ICELLNET v2; MHC-I signalling; cell-cell contact; ligand-receptor; HLA recognition; PMID 10894171, 24223577, 10426993, 10426994
3. RAET1E (Retinoic acid early transcript 1E): listed by CellChatDB v2, CellPhoneDB v5, ICELLNET v2; MHC-I signalling; secreted signaling; Signaling by Killer Cell Lectin Like Receptor K1; ligand-receptor; HLA recognition; PMID 10894171, 24223577, 15771571, 12732206
4. ULBP1 (UL16-binding protein 1): listed by CellChatDB v2, CellPhoneDB v5, ICELLNET v2; MHC-I signalling; secreted signaling; Signaling by Killer Cell Lectin Like Receptor K1; ligand-receptor; HLA recognition; PMID 10894171, 24223577, 15771571, 11239445, 10426994
5. ULBP2 (UL16-binding protein 2): listed by CellChatDB v2, CellPhoneDB v5, ICELLNET v2; MHC-I signalling; secreted signaling; Signaling by Killer Cell Lectin Like Receptor K1; ligand-receptor; HLA recognition; PMID 10894171, 24223577, 15771571, 11239445, 10426994
6. ULBP3 (UL16-binding protein 3): listed by CellChatDB v2, CellPhoneDB v5, ICELLNET v2; MHC-I signalling; secreted signaling; Signaling by Killer Cell Lectin Like Receptor K1; ligand-receptor; HLA recognition; PMID 10894171, 24223577, 15771571, 11239445, 10426994
7. RAET1G (UL-16 binding protein 5): listed by CellPhoneDB v5; Signaling by Killer Cell Lectin Like Receptor K1; ligand-receptor; PMID 24223577
8. RAET1L (UL16-binding protein 6): listed by CellPhoneDB v5; Signaling by Killer Cell Lectin Like Receptor K1; ligand-receptor

Receptor: KLRK1+HCST